Thymidine kinase 2, mitochondrial (gene TK2, UniProt O00142, HMDBP03815, locus 16q22-q23.1); also called Mt-TK

Organism: Homo sapiens
Type: enzyme
EC: 2.7.1.21, 2.7.1.74, 2.7.1.-
Location: Mitochondrion
General function: Involved in ATP binding
Specific function: Deoxyribonucleoside kinase that phosphorylates thymidine, deoxycytidine, and deoxyuridine. Also phosphorylates anti-viral and anti-cancer nucleoside analogs.
Domains: dNK (PF01712)

Reactions:
reaction R01567 (experimental data)
reaction R02099 (experimental data)
reaction R08233 (experimental data)

Pathways:
Drug metabolism - other enzymes (map00983); Pyrimidine metabolism (map00240)

Associated metabolites:
Thymidine (PMID 17139284, 17016423, 10592235); Adenosine triphosphate; ADP; 5-Thymidylic acid; Deoxyuridine; dUMP; Floxuridine; 5-Fluorodeoxyuridine monophosphate

Gene Ontology:
Biological process: deoxyribonucleotide metabolic process; mitochondrial DNA replication; pyrimidine nucleoside salvage; pyrimidine nucleobase metabolic process
Cellular component: mitochondrial matrix; mitochondrial inner membrane
Function: transferase activity; catalytic activity; transferase activity, transferring phosphorus-containing groups; nucleoside binding; purine nucleoside binding; adenyl nucleotide binding; binding; adenyl ribonucleotide binding; atp binding; phosphotransferase activity, alcohol group as acceptor
Molecular function: thymidine kinase activity; ATP binding; phosphotransferase activity, alcohol group as acceptor
Process: nucleobase, nucleoside, nucleotide and nucleic acid metabolic process; cellular nitrogen compound metabolic process; nitrogen compound metabolic process; metabolic process

References:
PMID 15616553, PMID 15639197, PMID 9079672, PMID 9989599, PMID 11687801, PMID 12391347, PMID 15907288